Interferon-inducible GTPase 5 (gene IRGC, UniProt Q32KW9, BMDBP00171)

Organism: Bos taurus
Type: enzyme
EC: 3.6.5.-
General function: Involved in GTP binding

Associated metabolites
Phosphate